MNXR120430: reaction in the MetaNetX namespace

Reaction: homo-UWM6 = homo-prejadomycin + H2O
Mass and charge balanced.
Compounds:
- homo-UWM6 (MNXM164832; metacycM:CPD-18166), C20H20O6, charge 0, SMILES CC[C@]1(O)CC(=O)[C@@H]2C3=CC4=CC=CC(O)=C4C(O)=C3C(=O)C[C@]2(O)C1
- homo-prejadomycin (MNXM167936; metacycM:CPD-18168), C20H18O5, charge 0, SMILES CCC1=CC(=O)[C@@H]2C3=CC4=CC=CC(O)=C4C(O)=C3C(=O)C[C@]2(O)C1
- H2O (WATER; mnx:WATER), H2O, charge 0, SMILES [H]O[H]
EC numbers: 4.2.1

The same reaction in each source database:
- MetaCyc RXN-16844: homo-UWM6 = homo-prejadomycin + H2O
- ModelSEED rxn46641: homo-UWM6 = H2O + 2,3-dehydro-homo-UWM6
